One subsystem of Published model T_Maritima, a genome-scale metabolic model of Thermotoga maritima MSB8: 1 reaction and 2 genes.
The model file names no subsystems; reactions are grouped by the subsystem or pathway that their identifiers have in BiGG, VMH, KEGG or MetaCyc, so a group may be only a fragment of its pathway.

1. phosphoribosylaminoimidazole carboxylase, EC 4.1.1.21
   5-amino-1-(5-phospho-D-ribosyl)imidazole + CO2 <=> 5-amino-1-(5-phospho-D-ribosyl)imidazole-4-carboxylate + H+  (cytoplasm)
   Genes: TM_0446 and TM_0447

Subsystem: IMP Biosynthesis